# Isohomohalichondrin B
KEGG compound C16881
Also called: IHB

[Properties]
* Formula: C61H86O19
* Exact mass: 1122.5763
* Mol weight: 1123.32

[Cross-references]
* CAS: 157078-48-3
* PubChem: 135626071
